Curated chemical-gene interactions, Comparative Toxicogenomics Database
Organism: Cyprinus carpio

Effects on cell and tissue processes:
- [Cadmium results in increased hydrogen peroxide metabolic process] which results in increased abundance of the compound, in Hepatopancreas (PMID 34174664)

Compound: Hydrogen Peroxide (MeSH D006861)
